iEK1008: Arabinogalactan bioynthesis
Organism: Mycobacterium tuberculosis H37Rv
1 reaction and 3 genes.

- Lipomannoside + Decaprenylphosphoryl-beta-D-arabinofuranose -> Lipoarabinomannan + (E,E,E,E,E,E,E,Z,Z) decaprenyl phosphate in the cytosol. ARABT, encoded by Rv1635c and Rv2181 and embC.

Genes: Rv1635c, Rv2181, embC